Pathway figure: Acquisition of Estrogen Independence Induces TOB1-Related Mechanisms Supporting Breast Cancer Cell Proliferation
Paper: Acquisition of Estrogen Independence Induces TOB1-Related Mechanisms Supporting Breast Cancer Cell Proliferation. Yong-Wei Zhang, et al. Oncogene. ;35(13):1643-1656. PMC4712124, F7

Caption: A. The estrogen receptor-dominated cell growth in estrogen-dependent cells. E2, estradiol. B-C. The TOB1-related signaling pathways in estrogen-independent cells. B: Briefly, Growth factors receptors including EGFR, ERBB family, IGF1R etc. activate two pathways to promote estrogen-independent cell proliferation. One is mediated by PI3K/AKT, which regulates translation and transcription of proliferative genes, and cell cycle progression, then supports estrogen-independent growth. Ras/Raf/MAPK mediates the second signaling pathway downstream of growth factor receptors. TOB1 is phosphorylated by Erk1/2 to promote estrogen-independent proliferation by facilitating G1/S cell cycle phase transition. C: In the presence of TOB1 inhibition, up-regulation of p21 results in G1/S arrest. Additionally, transcription can be inhibited by TOB1 knockdown. Reduction of CreB1 phosphorylation by TOB1 inhibition can reduce its proliferative target gene transcription, and then inhibit cell growth. However, growth factor receptors such as ERBB2 and IGFIR are activated as a reverse feedback mechanism, the PI3/AKT pathway is activated by TOB1 inhibition. Inhibition of AKT or mTOR potentiates the effects of TOB1 inhibition on cell proliferation in estrogen-independent cells.
